Organism: Homo sapiens

Regulation collected from pathway and interaction resources:
1. AR (Androgen receptor) regulates transcription of [this gene product] [HTRIdb; PMID 20610535]

Intercellular roles and location: intracellular

Target: PTGR1
Identifier: Q14914
Protein name: Prostaglandin reductase 1